Organism: Homo sapiens

Regulation collected from pathway and interaction resources:
- Signalling regulators without a cited paper, each activates (majority of sources) or inhibits [this gene product]: INPP5J [Cui2007, Wang]
- Signalling regulators without a cited paper, each activates [this gene product]: PTEN [Cui2007, Wang]
- FOXP3 (Forkhead box protein P3) regulates transcription of [this gene product] [HTRIdb; PMID 20554955]
- STAT6 (Signal transducer and activator of transcription 6) regulates transcription of [this gene product] [PAZAR; PMID 21828071]
- hsa-miR-210-3p targets the mRNA of [this gene product] [miRTarBase; PMID 23028679]
- Binding partners, no direction known: PLEK [HPRD, IntAct; PMID 8999861]

Intercellular roles and location: intracellular, plasma membrane, receptor

Target: INPP5A
Identifier: Q14642
Protein name: Inositol polyphosphate-5-phosphatase A